Lypd1 (MGI:MGI:1919835)
GO-CAM causal activity model. Organism: Mus musculus.

Annotated activities:
- Lypd1 has acetylcholine receptor binding; input Chrna7 [physical interaction: PMID 19246390]
- Lypd1 has acetylcholine receptor binding [direct assay: PMID 26276394]
- Lypd1 has acetylcholine receptor binding; input Chrna4 [physical interaction: PMID 19246390]
- Lypd1 has acetylcholine receptor inhibitor activity [direct assay: PMID 26276394]
- Lypd1 acts causally upstream of or within acetylcholine receptor signaling pathway [direct assay: PMID 26276394]
- Lypd1 acts causally upstream of or within behavioral fear response [mutant phenotype: PMID 19246390]
- Lypd1 acts causally upstream of or within synaptic transmission, cholinergic [direct assay: PMID 19246390]
- Lypd1 acts causally upstream of or within negative regulation of protein localization to plasma membrane [direct assay: PMID 26276394]
- Lypd1 acts causally upstream of or within response to nicotine [mutant phenotype: PMID 19246390]
Other statements:
- Lypd1 (located in membrane) [direct assay: PMID 19246390]